Ganglioside Lex-GM1(d20:0)

SwissLipids class SLM:000758515.
Synonyms: alpha-L-fucosyl-(1->3)-[beta-D-galactosyl-(1->4)]-N-acetyl-beta-D-glucosaminyl-(1->3)-beta-D-galactosyl-(1->3)-N-acetyl-beta-D-galactosaminyl-(1->4)-[N-acetyl-alpha-neuraminosyl-(2->3)]-beta-D-galactosyl-(1->4)-beta-D-glucosyl-(1<->1')-ceramide(d20:0)(1-)
Parent class: alpha-L-fucosyl-(1->3)-[beta-D-galactosyl-(1->4)]-N-acetyl-beta-D-glucosaminyl-(1->3)-beta-D-galactosyl-(1->3)-N-acetyl-beta-D-galactosaminyl-(1->4)-[N-acetyl-alpha-neuraminosyl-(2->3)]-beta-D-galactosyl-(1->4)-beta-D-glucosyl-(11')-ceramide(1-)
Formula: C78H134N4O45R
SMILES: O([C@@H]1[C@H](O[C@@H](OC[C@@H]([C@@H](CCCCCCCCCCCCCCCCC)O)NC(*)=O)[C@@H]([C@H]1O)O)CO)[C@H]2[C@@H]([C@H]([C@H]([C@H](O2)CO)O[C@H]3[C@@H]([C@H]([C@H]([C@H](O3)CO)O)O[C@H]4[C@@H]([C@H]([C@H]([C@H](O4)CO)O)O[C@H]5[C@@H]([C@H]([C@@H]([C@H](O5)CO)O[C@H]6[C@@H]([C@H]([C@H]([C@H](O6)CO)O)O)O)O[C@@H]7O[C@H]([C@H]([C@H]([C@@H]7O)O)O)C)NC(C)=O)O)NC(C)=O)O[C@@]8(C[C@@H]([C@H]([C@@](O8)([C@@H]([C@@H](CO)O)O)[H])NC(C)=O)O)C(=O)[O-])O
ChEBI: CHEBI:142181
Lipid structures in the class: 85